Cob(II)alamin
KEGG compound C00541
Also called: Vitamin B12r

## Properties
* Formula: C62H88CoN13O14P
* Exact mass: 1328.5643
* Mol weight: 1329.35

## Reactions
* Cob(II)alamin <=> Aquacob(III)alamin (R00097)
* Cob(I)alamin <=> Cob(II)alamin (R00099)
* N-Acetyldemethylphosphinothricin + Methylcobalamin + S-Adenosyl-L-methionine + H+ + e- <=> N-Acetylphosphinothricin + Cob(II)alamin + 5'-Deoxyadenosine + L-Methionine (R08873, EC 2.1.1.326)
* N-Acetyldemethylphosphinothricin tripeptide + Methylcobalamin + S-Adenosyl-L-methionine + H+ + e- <=> N-Acetylbialaphos + Cob(II)alamin + 5'-Deoxyadenosine + L-Methionine (R08875, EC 2.1.1.326)
* Gentamicin A + Methylcobalamin + S-Adenosyl-L-methionine + H+ + e- <=> Gentamicin X2 + Cob(II)alamin + 5'-Deoxyadenosine + L-Methionine (R11293, EC 2.1.1.-)
* 2 ATP + 2 Cob(II)alamin + [Reduced NADPH---hemoprotein reductase] <=> 2 Triphosphate + 2 Cobamide coenzyme + [Oxidized NADPH---hemoprotein reductase] (R12183, EC 2.5.1.17)
* 2 ATP + 2 Cob(II)alamin + [Reduced NADPH---hemoprotein reductase] <=> 2 Diphosphate + 2 Orthophosphate + 2 Cobamide coenzyme + [Oxidized NADPH---hemoprotein reductase] (R12945, EC 2.5.1.154)

## Pathways
* Porphyrin metabolism (map00860)
* Metabolic pathways (map01100)
* Cobalamin transport and metabolism (map04980)

## Networks
* Cobalamin transport and metabolism (nt06538)

## Cross-references
* CAS: 14463-33-3
* PubChem: 3822
* ChEBI: 16304
